EC 2.3.3.14: homocitrate synthase (BRENDA) (part 2 of 2)
Reaction: acetyl-CoA + H2O + 2-oxoglutarate = (2R)-2-hydroxybutane-1,2,4-tricarboxylate + CoA

Protein in Candida albicans: studied in [Gabriel 2016]
Natural substrates and products in Candida albicans: acetyl-CoA + H2O + 2-oxoglutarate -> (2R)-2-hydroxybutane-1,2,4-tricarboxylate + CoA [Gabriel 2016]
Substrates and products in Candida albicans: isoforms Lys21p and Lys22p are not able to catalyze the condensation of oxaloacetate with acetyl-CoA to give citrate [Gabriel 2016]
Inhibitors (-) in Candida albicans: 2-aminoethyl-L-cysteine [Gabriel 2016]; Cu2+ (strong inhibitory effect on isoform Lys22p) [Gabriel 2016]; DL-5-hydroxylysine [Gabriel 2016]; DL-alpha-Difluoromethyllysine (strong inhibitor of isoform Lys22p, but not Lys21p) [Gabriel 2016]; EDTA (strong inhibitory effect on isoform Lys22p) [Gabriel 2016]; L-Arg (inhibitor of isoform Lys22p, but not Lys21p) [Gabriel 2016]; L-Lys (competitive inhibitor) [Gabriel 2016]; not inhibited by L-ornithine, L-norleucine, L-leucine, L-canavanine, gamma-amino-beta-hydroxybutyric acid, gamma-amino-n-butyric acid, and O-(2-aminoethyl)-L-serine; there is little or no effect of Mg2+ or Ca2+ ions [Gabriel 2016]; S-(2-aminoethyl)-L-cysteine [Gabriel 2016]; Zn2+ (strong inhibitory effect on isoform Lys22p) [Gabriel 2016]
IC50 in Candida albicans: 0.032 mM for DL-alpha-Difluoromethyllysine (isoform Lys22p, at pH 7.5 and 22°C) [Gabriel 2016]; 0.0541 mM for L-Lys (isoform Lys22p, at pH 7.5 and 22°C) [Gabriel 2016]; 0.286 mM for L-Lys (isoform Lys21p, at pH 7.5 and 22°C) [Gabriel 2016]; 1.8 mM for S-(2-aminoethyl)-L-cysteine (isoform Lys22p, at pH 7.5 and 22°C) [Gabriel 2016]; 5.7 mM for DL-5-hydroxylysine (isoform Lys22p, at pH 7.5 and 22°C) [Gabriel 2016]; 16.5 mM for 2-aminoethyl-L-cysteine (isoform Lys21p, at pH 7.5 and 22°C) [Gabriel 2016]; 18.7 mM for L-Arg (isoform Lys22p, at pH 7.5 and 22°C) [Gabriel 2016]
KM in Candida albicans: 0.113 mM for 2-oxoglutarate (isoform Lys21p, at pH 7.5 and 22°C) [Gabriel 2016]; 0.152 mM for 2-oxoglutarate (isoform Lys22p, at pH 7.5 and 22°C) [Gabriel 2016]; 0.48 mM for acetyl-CoA (isoform Lys22p, at pH 7.5 and 22°C) [Gabriel 2016]; 0.8 mM for acetyl-CoA (isoform Lys21p, at pH 7.5 and 22°C) [Gabriel 2016]
kcat in Candida albicans: 0.2 s-1 for acetyl-CoA (isoform Lys21p, at pH 7.5 and 22°C) [Gabriel 2016]; 0.2 s-1 for acetyl-CoA (isoform Lys22p, at pH 7.5 and 22°C) [Gabriel 2016]
Subunits in Candida albicans: homotetramer (4 * 47087, isoform Lys22p, calculated from amino acid sequence) [Gabriel 2016]; homotetramer (4 * 48300, isoform Lys21p, SDS-PAGE) [Gabriel 2016]; homotetramer (4 * 48314, isoform Lys21p, calculated from amino acid sequence) [Gabriel 2016]; homotetramer (4 * 49400, isoform Lys22p, SDS-PAGE) [Gabriel 2016]
Molecular weight in Candida albicans: 47087 Da (4 * 47087, isoform Lys22p, calculated from amino acid sequence) [Gabriel 2016]; 48300 Da (4 * 48300, isoform Lys21p, SDS-PAGE) [Gabriel 2016]; 48314 Da (4 * 48314, isoform Lys21p, calculated from amino acid sequence) [Gabriel 2016]; 49400 Da (4 * 49400, isoform Lys22p, SDS-PAGE) [Gabriel 2016]; 200700 Da (isoform Lys22p, gel filtration) [Gabriel 2016]; 210300 Da (isoform Lys21p, gel filtration) [Gabriel 2016]
Cloning in Candida albicans: expressed in Escherichia coli Rosetta (DE3) pLysS cells [Gabriel 2016]
Purification in Candida albicans: HisTrap column chromatography [Gabriel 2016]
Names used in Candida albicans: HCS [Gabriel 2016]; LYS21 [Gabriel 2016]; Lys21p (isoform) [Gabriel 2016]; LYS22 [Gabriel 2016]; Lys22p (isoform) [Gabriel 2016]

Protein in Aspergillus fumigatus: C7C437 (formerly Aspergillus fumigatus) [Schoebel 2010]
Substrates and products in Aspergillus fumigatus: acetyl-CoA + H2O + 2-oxoglutarate -> 2-hydroxybutane-1,2,4-tricarboxylate + CoA (specific substrates) [Schoebel 2010]
Metals and ions in Aspergillus fumigatus: enzyme activity is independent of any metal ions [Schoebel 2010]
Inhibitors (-) in Aspergillus fumigatus: 2-methylcitrate (89.6% residual activity at 5 mM) [Schoebel 2010]; Ca2+ (96.3% residual activity at 1 mM) [Schoebel 2010]; citrate (66.1% residual activity at 10 mM) [Schoebel 2010]; Cu2+ (0.7% residual activity at 0.025 mM) [Schoebel 2010]; dipyridyl (95% residual activity at 0.1 mM) [Schoebel 2010]; EDTA (13.4% residual activity at 5 mM) [Schoebel 2010]; K+ (91.7% residual activity at 0.1 mM) [Schoebel 2010]; L-lysine (24.4% residual activity at 50 mM) [Schoebel 2010]; Na2SO4 (90.9% residual activity at 0.2 mM) [Schoebel 2010]; Zn2+ (0.8% residual activity at 0.1 mM) [Schoebel 2010]
KM in Aspergillus fumigatus: 0.017 mM for acetyl-CoA (in 200 mM HEPES, pH 7.5, at 22°C) [Schoebel 2010]; 0.261 mM for 2-oxoglutarate (in 200 mM HEPES, pH 7.5, at 22°C) [Schoebel 2010]
kcat in Aspergillus fumigatus: 0.68 s-1 for acetyl-CoA (in 200 mM HEPES, pH 7.5, at 22°C) [Schoebel 2010]
Specific activity in Aspergillus fumigatus: 0.8 µmol/min/mg (purified enzyme, in 200 mM HEPES, pH 7.5, at 22°C) [Schoebel 2010]
Function in Aspergillus fumigatus: malfunction (an hcsA deletion mutant is lysine auxotrophic and unable to germinate on unhydrolyzed proteins given as a sole nutrient source. The mutant grows on blood and serum, indicating the existence of high-affinity lysine uptake systems. The virulence of the mutant is strongly attenuated in murine models of bronchopulmonary aspergillosis. The mutant retains full virulence when injected intravenously) [Schoebel 2010]
Expression in Aspergillus fumigatus: up-regulated (gene expression increases under conditions of lysine supplementation) [Schoebel 2010]
Subunits in Aspergillus fumigatus: x * 51000, SDS-PAGE [Schoebel 2010]; x * 50600, deduced from amino acid sequence [Schoebel 2010]
Molecular weight in Aspergillus fumigatus: 50600 Da (x * 50600, deduced from amino acid sequence) [Schoebel 2010]; 51000 Da (x * 51000, SDS-PAGE) [Schoebel 2010]; 66000 Da (different bands are detected at 66 kDa (monomer), 148 kDa (dimer), 226 kDa (trimer), and 280 kDa (tetramer), and the dimeric and tetrameric compositions are most abundant, gel filtration) [Schoebel 2010]; 148000 Da (different bands are detected at 66 kDa (monomer), 148 kDa (dimer), 226 kDa (trimer), and 280 kDa (tetramer), and the dimeric and tetrameric compositions are most abundant, gel filtration) [Schoebel 2010]; 226000 Da (different bands are detected at 66 kDa (monomer), 148 kDa (dimer), 226 kDa (trimer), and 280 kDa (tetramer), and the dimeric and tetrameric compositions are most abundant, gel filtration) [Schoebel 2010]; 280000 Da (different bands are detected at 66 kDa (monomer), 148 kDa (dimer), 226 kDa (trimer), and 280 kDa (tetramer), and the dimeric and tetrameric compositions are most abundant, gel filtration) [Schoebel 2010]
pH optimum in Aspergillus fumigatus: 7.8-8.2 [Schoebel 2010]
Temperature optimum in Aspergillus fumigatus: 50-52 °C [Schoebel 2010]
pH stability in Aspergillus fumigatus: 4-11 (the enzyme retains 70% residual activity after 6 h at pH 4.0, 100% activity after 6 h at pH 5.0-6.0, 80% residual activity after 6.5 h at pH 7.0-9.0, and 50% residual activity after 50 min at pH 11.0) [Schoebel 2010]
Thermal stability in Aspergillus fumigatus: 60 °C (the enzyme retains 100% activity after more than 8 h at 0-37°C, 70% residual activity after 270 min at 42°C, and 50% residual activity after 2 min at 60°C) [Schoebel 2010]
Storage in Aspergillus fumigatus: -20°C or -80°C, HEPES buffer with guanidine hydrochloride, alpha-cyclodextrin, ammonium sulfate, KCl and 20% (v/v) glycerol, several months, no significant loss of activity [Schoebel 2010]; 4°C, buffer without stabilizing components, 72 h, complete loss of activity [Schoebel 2010]
Cloning in Aspergillus fumigatus: expressed in Escherichia coli BL21(DE3) Rosetta 2 cells [Schoebel 2010]
Purification in Aspergillus fumigatus: nickel affinity column chromatography [Schoebel 2010]
Names used in Aspergillus fumigatus: HcsA [Schoebel 2010]

Protein in Penicillium chrysogenum: Wis. 54-1255 [Demain 1974]; studied in [Masurekar 1974, Luengo 1980, Banuelos 1999, Jaklitsch 1990, Banuelos 2000, Banuelos 2002]
Natural substrates and products in Penicillium chrysogenum: acetyl-CoA + H2O + 2-oxoglutarate -> 2-hydroxybutane-1,2,4-tricarboxylate + CoA (first enzyme of the lysine biosynthetic pathway, feedback regulated by L-lysine. Maximum homocitrate synthase activity in cultures is found at 48 h, coinciding with the phase of high rate of penicillin biosynthesis) [Luengo 1980]; acetyl-CoA + H2O + 2-oxoglutarate -> 2-hydroxybutane-1,2,4-tricarboxylate + CoA (expression of lys1 is partially repressed by high concentrations of lysine in the culture medium, but lysine repression seems to be a weak mechanism of control of the lysine pathway as compared to lysine inhibition of homocitrate synthase) [Banuelos 1999]; acetyl-CoA + H2O + 2-oxoglutarate -> 2-hydroxybutane-1,2,4-tricarboxylate + CoA (the enzyme catalyzes the first step of the lysine and penicillin pathway and is highly sensitive to feedback regulation by L-lysine) [Banuelos 2000]; acetyl-CoA + H2O + 2-oxoglutarate -> 2-hydroxybutane-1,2,4-tricarboxylate + CoA (the enzyme may play a regulatory function, in addition to its catalytic function, in Saccharomyces cerevisiae but not in Penicillium chrysogenum) [Banuelos 2002]
Substrates and products in Penicillium chrysogenum: acetyl-CoA + H2O + 2-oxoglutarate -> 2-hydroxybutane-1,2,4-tricarboxylate + CoA [Demain 1974, Masurekar 1974, Luengo 1980, Banuelos 1999, Jaklitsch 1990, Banuelos 2000, Banuelos 2002]
Metals and ions in Penicillium chrysogenum: Mg2+ (required) [Masurekar 1974]
Activators (+) in Penicillium chrysogenum: ATP (required) [Masurekar 1974]
Inhibitors (-) in Penicillium chrysogenum: L-Lys (0.3 mM, 50% inhibition) [Demain 1974]; benzylpenicillin (20 mM, partial inhibition is enhanced by lysine) [Masurekar 1974]; casein hydrolysate (about 50% inhibition) [Masurekar 1974]; L-Lys (no inhibition) [Masurekar 1974]; L-Lys (50 mM, 48% inhibition. Feed-back inhibition) [Luengo 1980]; AMP (1 mM, 13-15% inhibition) [Jaklitsch 1990]; CoA [Jaklitsch 1990]; EDTA (5 mM, 30% inhibition) [Jaklitsch 1990]; L-Lys (50% inhibition by 0.053 mM, at 6 mM 2-oxoglutarate) [Jaklitsch 1990]; Mg2+ (10 mM MgSO4, 30% inhibition) [Jaklitsch 1990]; Mn2+ (0.025 mM, 35% inhibition) [Jaklitsch 1990]; Zn2+ (0.025 mM, 60% inhibition) [Jaklitsch 1990]
Ki in Penicillium chrysogenum: 0.008 mM for L-Lys [Jaklitsch 1990]
KM in Penicillium chrysogenum: 5.5 mM for 2-oxoglutarate [Masurekar 1974]; 2.2 mM for 2-oxoglutarate [Jaklitsch 1990]
Localisation in Penicillium chrysogenum: cytosol (main activity located in) [Jaklitsch 1990]; mitochondrion (25% of total activity) [Jaklitsch 1990]; cytoplasm (mainly located in) [Banuelos 2002]
Source tissue in Penicillium chrysogenum: mycelium [Demain 1974, Masurekar 1974, Luengo 1980]
Molecular weight in Penicillium chrysogenum: 155000 Da (gel filtration) [Jaklitsch 1990]
pH optimum in Penicillium chrysogenum: 6.9 [Masurekar 1974]; 7.5-8 [Jaklitsch 1990]
Stability in Penicillium chrysogenum: enzyme is very unstable in crude and protamine sulphate-treated desalted extracts [Jaklitsch 1990]; freezing and thawing results in 50% loss of activity [Jaklitsch 1990]
Storage in Penicillium chrysogenum: 4-6°C, enzyme in cell-free extract in presence of 20% glycerol, 65% loss of activity after 48 h [Jaklitsch 1990]
Cloning in Penicillium chrysogenum: overexpression in Penicillium chrysogenum using additional copies of lys1 with its own promoter or under the control of the pcbC promoter in either autonomously replicating or integrative vectors. Tranformants containing 3 to 32 additional copies of the lys1 gene are selected [Banuelos 2000]

Protein in Wickerhamomyces anomalus: studied in [Takenouchi 1981, Shimizu 1984]
Substrates and products in Wickerhamomyces anomalus: acetyl-CoA + H2O + 2-oxoglutarate -> 2-hydroxybutane-1,2,4-tricarboxylate + CoA [Takenouchi 1981, Shimizu 1984]
Inhibitors (-) in Wickerhamomyces anomalus: DL-Homolysine (inhibition of enzyme from wild-type strain, enzyme from S-(beta-aminoethyl)-L-cysteine resistant mutant strain is not inhibited) [Takenouchi 1981]; Hg2+ [Takenouchi 1981]; L-Lys (0.02 mM required for half-maximal inhibition of the enzyme from wild-type strain, enzyme from S-(beta-aminoethyl)-L-cysteine resistant mutant strain is not inhibited) [Takenouchi 1981]; NEM (0.1 mM, 90% inhibition) [Takenouchi 1981]; PCMB (0.1 mM) [Takenouchi 1981]; S-(beta-aminoethyl)-L-cysteine (1.1 mM required for half-maximal inhibition of enzyme from wild-type strain, enzyme from S-(beta-aminoethyl)-L-cysteine resistant mutant strain is not inhibited) [Takenouchi 1981]; Selenalysine (7.5 mM, 90% inhibition, half-maximal inhibition at 1.9 mM, competitive inhibition against both acetyl-CoA and 2-oxoglutarate) [Shimizu 1984]; thialysine (competitive with acetyl-CoA) [Shimizu 1984]
Ki in Wickerhamomyces anomalus: 0.14 mM for Selenalysine (competitive against 2-oxoglutarate) [Shimizu 1984]; 0.94 mM for L-thialysine (competitive against acetyl-CoA) [Shimizu 1984]; 1.1 mM for Selenalysine (competitive against acetyl-CoA) [Shimizu 1984]
KM in Wickerhamomyces anomalus: 0.12 mM for acetyl-CoA (enzyme from S-(beta-aminoethyl)-L-cysteine resistant mutant strain) [Takenouchi 1981]; 0.2 mM for acetyl-CoA (enzyme from wild-type strain) [Takenouchi 1981]; 10 mM for 2-oxoglutarate (enzyme from S-(beta-aminoethyl)-L-cysteine resistant mutant strain) [Takenouchi 1981]; 11.8 mM for 2-oxoglutarate (enzyme from wild-type strain) [Takenouchi 1981]
Temperature optimum in Wickerhamomyces anomalus: 37 °C (wild-type strain) [Takenouchi 1981]; 43 °C (enzyme from S-(beta-aminoethyl)-L-cysteine resistant mutant strain) [Takenouchi 1981]
Storage in Wickerhamomyces anomalus: 0-5°C, 0.1 M potassium phosphate buffer, pH 7.8, containing 20% glycerol and 1 mM dithiothreitol, about 50% loss of activity after 2 weeks [Takenouchi 1981]

Protein in Candida maltosa: studied in [Schmidt 1985]
Reaction and mechanism in Candida maltosa: acetyl-CoA + H2O + 2-oxoglutarate = (2R)-2-hydroxybutane-1,2,4-tricarboxylate + CoA (sequential mechanism) [Schmidt 1985]
Natural substrates and products in Candida maltosa: acetyl-CoA + H2O + 2-oxoglutarate -> 2-hydroxybutane-1,2,4-tricarboxylate + CoA [Schmidt 1985]
Inhibitors (-) in Candida maltosa: Co2+ [Schmidt 1985]; DL-alpha-aminoadipate [Schmidt 1985]; Hg2+ [Schmidt 1985]; L-Lys [Schmidt 1985]; Mn2+ [Schmidt 1985]; thialysine (L-thialysine) [Schmidt 1985]
Ki in Candida maltosa: 5 mM for L-lysine [Schmidt 1985]; 5.1 mM for DL-alpha-aminoadipate [Schmidt 1985]; 15 mM for L-thialysine [Schmidt 1985]
KM in Candida maltosa: 0.025 mM for 2-oxoglutarate [Schmidt 1985]; 0.033 mM for acetyl-CoA [Schmidt 1985]
pH optimum in Candida maltosa: 8-8.7 [Schmidt 1985]

Protein in Saccharomycopsis lipolytica: studied in [Gaillardin 1976]
Substrates and products in Saccharomycopsis lipolytica: acetyl-CoA + H2O + 2-oxoglutarate -> 2-hydroxybutane-1,2,4-tricarboxylate + CoA [Gaillardin 1976]
Metals and ions in Saccharomycopsis lipolytica: Mg2+ (about 10% stimulation, no absolute requirement) [Gaillardin 1976]
Inhibitors (-) in Saccharomycopsis lipolytica: CoA (strong competitive inhibitor of acetyl-CoA fixation) [Gaillardin 1976]; dipicolinic acid (non-competitive inhibitor of 2-oxoglutarate fixation) [Gaillardin 1976]; DL-4,5-transdehydrolysine (5 mM, 90% inhibition) [Gaillardin 1976]; DL-allo-5-Hydroxylysine (5 mM, 75% inhibition) [Gaillardin 1976]; EDTA (15 mM) [Gaillardin 1976]; L-Lys (5 mM, complete inhibition) [Gaillardin 1976]; LL-Diaminopimelic acid (5 mM, 90% inhibition) [Gaillardin 1976]; pipecolic acid (non-competitive inhibition on the fixation of both substrates) [Gaillardin 1976]
Specific activity in Saccharomycopsis lipolytica: rapid method for estimating the activity [Gaillardin 1976]
pH optimum in Saccharomycopsis lipolytica: 7.5-8.2 [Gaillardin 1976]
Storage in Saccharomycopsis lipolytica: 4°C, stable for at least 1 week [Gaillardin 1976]

Protein in Azotobacter vinelandii: studied in [Zheng 1997]
Substrates and products in Azotobacter vinelandii: acetyl-CoA + H2O + 2-oxoadipate -> 2-hydroxyhexane-1,2,6-tricarboxylate [Zheng 1997]; acetyl-CoA + H2O + 2-oxoglutarate -> 2-hydroxybutane-1,2,4-tricarboxylate + CoA [Zheng 1997]; acetyl-CoA + H2O + oxaloacetate -> 2-hydroxypropane-1,2,3-tricarboxylate + CoA [Zheng 1997]
KM in Azotobacter vinelandii: 0.06 mM for acetyl-CoA (reaction with 2-oxoglutarate) [Zheng 1997]; 1.24 mM for 2-oxoadipate [Zheng 1997]; 2.24 mM for 2-oxoglutarate [Zheng 1997]; 2.28 mM for oxaloacetate [Zheng 1997]
Specific activity in Azotobacter vinelandii: 0.657 µmol/min/mg [Zheng 1997]
Molecular weight in Azotobacter vinelandii: 89000 Da (gel filtration) [Zheng 1997]
Oxidation stability in Azotobacter vinelandii: loss of approximately 50% of its activity within 2 h upon exposure to air [Zheng 1997]
Cloning in Azotobacter vinelandii: expressed at high levels in Escherichia coli [Zheng 1997]
Purification in Azotobacter vinelandii: recombinant enzyme [Zheng 1997]

Protein in Sulfolobus acidocaldarius: Saci_1304 (Q4J989) [Suzuki 2020]
Natural substrates and products in Sulfolobus acidocaldarius: acetyl-CoA + H2O + 2-oxoglutarate -> (2R)-2-hydroxybutane-1,2,4-tricarboxylate + CoA (the enzyme catalyzes the first and committed step of the alpha-aminoadipate pathway) [Suzuki 2020]
Substrates and products in Sulfolobus acidocaldarius: acetyl-CoA + H2O + 2-oxoglutarate -> (2R)-2-hydroxybutane-1,2,4-tricarboxylate + CoA [Suzuki 2020]
Inhibitors (-) in Sulfolobus acidocaldarius: lysine (mutant enzyme lacking the RAM domain is insensitive to inhibition by lysine) [Suzuki 2020]
Function in Sulfolobus acidocaldarius: metabolism (the enzyme catalyzes the first and committed step of the alpha-aminoadipate pathway) [Suzuki 2020]
Variants in Sulfolobus acidocaldarius: the RAM domain is responsible for enzyme inhibition. A mutant enzyme lacking the RAM domain is insensitive to inhibition by lysine [Suzuki 2020]
Cloning in Sulfolobus acidocaldarius: expression in Escherichia coli [Suzuki 2020]
Names used in Sulfolobus acidocaldarius: saci_1304 [Suzuki 2020]

Protein in Lotus japonicus: Fen1 (D0VY45) [Hakoyama 2009]
Natural substrates and products in Lotus japonicus: acetyl-CoA + H2O + 2-oxoglutarate -> (R)-2-hydroxybutane-1,2,4-tricarboxylate + CoA [Hakoyama 2009]
Localisation in Lotus japonicus: cytosol (predicted) [Hakoyama 2009]
Source tissue in Lotus japonicus: root nodule [Hakoyama 2009]
Molecular weight in Lotus japonicus: 58600 Da (theoretical) [Hakoyama 2009]
Names used in Lotus japonicus: HCS [Hakoyama 2009]; homocitrate synthase [Hakoyama 2009]

Protein in Flammulina velutipes: M1U949 [Liu 2015]
Natural substrates and products in Flammulina velutipes: acetyl-CoA + H2O + 2-oxoglutarate -> (2R)-2-hydroxybutane-1,2,4-tricarboxylate + CoA [Liu 2015]
Source tissue in Flammulina velutipes: mycelium [Liu 2015]
Subunits in Flammulina velutipes: x * 50700, calculated from amino acid sequence [Liu 2015]
Molecular weight in Flammulina velutipes: 50700 Da (x * 50700, calculated from amino acid sequence) [Liu 2015]
Names used in Flammulina velutipes: HCS [Liu 2015]

Protein in Yarrowia lipolytica: studied in [Perez-Campo 1996]
Substrates and products in Yarrowia lipolytica: acetyl-CoA + H2O + 2-oxoglutarate -> 2-hydroxybutane-1,2,4-tricarboxylate + CoA [Perez-Campo 1996]
Subunits in Yarrowia lipolytica: x * 48442, calculation from nucleotide sequence [Perez-Campo 1996]
Molecular weight in Yarrowia lipolytica: 48442 Da (x * 48442, calculation from nucleotide sequence) [Perez-Campo 1996]

Protein in Bradyrhizobium sp. DOA9: A0A0S6UXF5 [Hashimoto 2019]
Function in Bradyrhizobium sp. DOA9: malfunction (nifV-disruption (DELTAnifV) mutant of Bradyrhizobium DOA9 shows significantly less nitrogenase activity in a free-living state than the respective wild-type strain) [Hashimoto 2019]; metabolism (nifV of DOA9 is involved in acetylene reduction activity under free-living conditions, but not in symbiosis with Aeschynomene americana) [Hashimoto 2019]
Names used in Bradyrhizobium sp. DOA9: nifV [Hashimoto 2019]

Protein in Bradyrhizobium sp. SUTN9-2: studied in [Hashimoto 2019]
Function in Bradyrhizobium sp. SUTN9-2: malfunction (nifV-disruption (DELTAnifV) mutant of Bradyrhizobium SUTN9-2 shows significantly less nitrogenase activity in a free-living state than the respective wild-type strain) [Hashimoto 2019]; metabolism (the symbiotic phenotypes of SUTN9-2 and its DELTAnifV mutant are examined with four legumes, Aeschynomene americana, Stylosanthes hamata, Indigofera tinctoria, and Desmodium tortuosum. nifV is required for the efficient symbiosis of SUTN9-2 establishes symbiosis with all four legumes. nifV is required for symbiosis with Indigofera tinctoria and Desmodium tortuosum) [Hashimoto 2019]
Names used in Bradyrhizobium sp. SUTN9-2: nifV [Hashimoto 2019]

Protein in Nostoc sp. PCC 7120 = FACHB-418: nifV2 (P58637) [Masukawa 2007]
Application in Nostoc sp. PCC 7120 = FACHB-418: biotechnology the alteration of homocitrate synthase activity can be a useful strategy for improving sustained photobiological hydrogen production in cyanobacteria. Greater sustained H2 production and higher nitrogenase activities of the DELTAhupL DELTAnifV1 mutant culture grown under air [Masukawa 2007]
Names used in Nostoc sp. PCC 7120 = FACHB-418: nifV2 [Masukawa 2007]

Protein in Sulfolobus acidocaldarius DSM 639: Saci_1304 (Q4J989) [Suzuki 2020]
Natural substrates and products in Sulfolobus acidocaldarius DSM 639: acetyl-CoA + H2O + 2-oxoglutarate -> (2R)-2-hydroxybutane-1,2,4-tricarboxylate + CoA (the enzyme catalyzes the first and committed step of the alpha-aminoadipate pathway) [Suzuki 2020]
Substrates and products in Sulfolobus acidocaldarius DSM 639: acetyl-CoA + H2O + 2-oxoglutarate -> (2R)-2-hydroxybutane-1,2,4-tricarboxylate + CoA [Suzuki 2020]

Protein in Bradyrhizobium sp. ORS 285: A0A1Y6KBA1 [Hashimoto 2019]
Function in Bradyrhizobium sp. ORS 285: metabolism (the enzyme catalyzes the formation of homocitrate, which is essential for arranging the FeMo-cofactor in the catalytic center of nitrogenase. Bradyrhizobium ORS285, a symbiont of Aeschynomene cross-inoculation groups 2 and 3, requires nifV for symbiosis with Aeschynomene species that belong to CI group 3, and some species belonging to CI group 2) [Hashimoto 2019]
Names used in Bradyrhizobium sp. ORS 285: nifV [Hashimoto 2019]

Natural substrates and products in Escherichia coli: acetyl-CoA + H2O + 2-oxoglutarate -> 2-hydroxybutane-1,2,4-tricarboxylate + CoA (enzymatic formation of homocitric acid, an intermediate in lysine biosynthesis) [Strassman 1964]
Substrates and products in Escherichia coli: acetyl-CoA + H2O + 2-oxoglutarate -> 2-hydroxybutane-1,2,4-tricarboxylate + CoA [Strassman 1964]

Protein in Neurospora crassa: wild type strain STA-4 and lysine-requiring auxotrophic strains 33933 and mutant STL-7 [Hogg 1968]
Substrates and products in Neurospora crassa: acetyl-CoA + H2O + 2-oxoglutarate -> 2-hydroxybutane-1,2,4-tricarboxylate + CoA [Hogg 1968]

Protein in Penicillium chrysogenum Wis. 54-1255: Wis. 54-1255 [Demain 1974]
Substrates and products in Penicillium chrysogenum Wis. 54-1255: acetyl-CoA + H2O + 2-oxoglutarate -> 2-hydroxybutane-1,2,4-tricarboxylate + CoA [Demain 1974]

Protein in Aspergillus fumigatus CBS 144.89: C7C437 (formerly Aspergillus fumigatus) [Schoebel 2010]
Substrates and products in Aspergillus fumigatus CBS 144.89: acetyl-CoA + H2O + 2-oxoglutarate -> 2-hydroxybutane-1,2,4-tricarboxylate + CoA (specific substrates) [Schoebel 2010]

Protein in Saccharomyces cerevisiae BY4741: studied in [Quezada 2011]
Substrates and products in Saccharomyces cerevisiae BY4741: acetyl-CoA + H2O + 2-oxoglutarate -> 2-hydroxybutane-1,2,4-tricarboxylate + CoA [Quezada 2011]

Protein in Flammulina velutipes W23: M1U949 [Liu 2015]
Natural substrates and products in Flammulina velutipes W23: acetyl-CoA + H2O + 2-oxoglutarate -> (2R)-2-hydroxybutane-1,2,4-tricarboxylate + CoA [Liu 2015]

Protein in Saccharomyces cerevisiae ATCC 204508: LYS20 (P48570) [Wang 2017]
Substrates and products in Saccharomyces cerevisiae ATCC 204508: acetyl-CoA + H2O + 2-oxoglutarate -> (2R)-2-hydroxybutane-1,2,4-tricarboxylate + CoA [Wang 2017]

Protein in Clostridium kluyveri: studied in [Li 2007]

References:
[Schmidt 1985] Schmidt, H.; Bode, R.; Lindner, M.; Birnbaum, D. Lysine biosynthesis in the yeast Candida maltosa: properties of some enzymes and regulation of the biosynthetic pathway (1985), J. Basic Microbiol., 25, 675-681.
[Strassman 1964] Strassman, M.; Ceci, L.N. Enzymatic formation of homocitric acid, an intermediate in lysine biosynthesis (1964), Biochem. Biophys. Res. Commun., 14, 262-267.
[Hogg 1968] Hogg, R.W.; Broquist, H.P. Homocitrate formation in Neurospora crassa (1968), J. Biol. Chem., 243, 1839-1845.
[Demain 1974] Demain, A.L.; Masurekar, P.S. Lysine inhibition of in vivo homocitrate biosynthesis in Penicillium chrysogenum (1974), J. Gen. Microbiol., 82, 143-151.
[Masurekar 1974] Masurekar, P.S.; Demain, A.L. Insensitivity of homocitrate synthase in extracts of Penicillium chrysogenum to feedback inhibition by lysine (1974), Appl. Microbiol., 28, 265-270.
[Gaillardin 1976] Gaillardin, C.M.; Poirier, L.; Heslot, H. A kinetic study of homocitrate synthetase activity in the yeast Saccharomyces lipolytica (1976), Biochim. Biophys. Acta, 422, 390-406.
[Luengo 1980] Luengo, J.M.; Revilla, G.; Lopez, M.J.; Villanueva, J.R.; Martin, J.M. Inhibition and repression of homocitrate synthase by lysine in Penicillium chrysogenum (1980), J. Bacteriol., 144, 869-876.
[Takenouchi 1981] Takenouchi, E.; Tanaka, H.; Soda, K. Homocitrate synthase of S-(beta-aminoethyl)-L-cysteine resistant mutant of Candida pelliculosa (1981), J. Ferment. Technol., 59, 429-433.
[Shimizu 1984] Shimizu, E.; Yamana, R.; Tanaka, H.; Soda, K. Effects of a selenium analogue of L-lysine on growth of Candida pelliculosa (1984), Agric. Biol. Chem., 48, 2871-2872.
[Banuelos 1999] Banuelos, O.; Casqueiro, J.; Fierro, F.; Hijarrubia, M.J.; Gutierrez, S.; Matin, J.F. Characterization and lysine control of expression of the lys1 gene of Penicillium chrysogenum encoding homocitrate synthase (1999), Gene, 226, 51-59.
[Jaklitsch 1990] Jaklitsch, W.M.; Kubicek, C.P. Homocitrate synthase from Penicillium chrysogenum (1990), Biochem. J., 269, 247-253.
[Perez-Campo 1996] Perez-Campo, F.M.; Nicaud, J.M.; Gaillardin, C.; Dominguez, A. Cloning and sequencing of the LYS1 gene encoding homocitrate synthase in the yeast Yarrowia lipolytica (1996), Yeast, 12, 1459-1469.
[Zheng 1997] Zheng, L.; White, H.R.; Dean, D.R. Purification of the Acobacter vinelandii nifV-encoded homocitrate synthase (1997), J. Bacteriol., 179, 5963-5966.
[Banuelos 2000] Banuelos, O.; Casqueiro, J.; Gutierrez, S.; Martin, J.F. Overexpression of the lys1 gene in Penicillium chrysogenum: homocitrate synthase levels, alpha-aminoadipic acid pool and penicillin production (2000), Appl. Microbiol. Biotechnol., 54, 69-77.
[Banuelos 2002] Banuelos, O.; Casqueiro, J.; Steidl, S.; Gutierrez, S.; Brakhage, A.; Martin, J.F. Subcellular localization of the homocitrate synthase in Penicillium chrysogenum (2002), Mol. Gen. Genet., 266, 711-719.
[Li 2007] Li, F.; Hagemeier, C.H.; Seedorf, H.; Gottschalk, G.; Thauer, R.K. Re-citrate synthase from Clostridium kluyveri is phylogenetically related to homocitrate synthase and isopropylmalate synthase rather than to Si-citrate synthase (2007), J. Bacteriol., 189, 4299-4304.
[Masukawa 2007] Masukawa, H.; Inoue, K.; Sakurai, H. Effects of disruption of homocitrate synthase genes on Nostoc sp. strain PCC 7120 photobiological hydrogen production and nitrogenase (2007), Appl. Environ. Microbiol., 73, 7562-7570.
[Hakoyama 2009] Hakoyama, T.; Niimi, K.; Watanabe, H.; Tabata, R.; Matsubara, J.; Sato, S.; Nakamura, Y.; Tabata, S.; Jichun, L.; Matsumoto, T.; Tatsumi, K.; Nomura, M.; Tajima, S.; Ishizaka, M.; Yano, K.; Imaizumi-Anraku, H.; Kawaguchi, M.; Kouchi, H.; Suganuma, N. Host plant genome overcomes the lack of a bacterial gene for symbiotic nitrogen fixation (2009), Nature, 462, 514-517.
[Schoebel 2010] Schoebel, F.; Jacobsen, I.D.; Brock, M. Evaluation of lysine biosynthesis as an antifungal drug target: biochemical characterization of Aspergillus fumigatus homocitrate synthase and virulence studies (2010), Eukaryot. Cell, 9, 878-893.
[Quezada 2011] Quezada, H.; Marin-Hernandez, A.; Aguilar, D.; Lopez, G.; Gallardo-Perez, J.C.; Jasso-Chavez, R.; Gonzalez, A.; Saavedra, E.; Moreno-Sanchez, R. The Lys20 homocitrate synthase isoform exerts most of the flux control over the lysine synthesis pathway in Saccharomyces cerevisiae (2011), Mol. Microbiol., 82, 578-590.
[Liu 2015] Liu, F.; Wang, W.; Chen, B.Z.; Xie, B.G. Homocitrate synthase expression and lysine content in fruiting body of different developmental stages in Flammulina velutipes (2015), Curr. Microbiol., 70, 821-828.
[Gabriel 2016] Gabriel, I.; Milewski, S. Characterization of recombinant homocitrate synthase from Candida albicans (2016), Protein Expr. Purif., 125, 7-18.
[Wang 2017] Wang, J.; Wu, Y.; Sun, X.; Yuan, Q.; Yan, Y. De novo biosynthesis of glutarate via alpha-keto acid carbon chain extension and decarboxylation pathway in Escherichia coli (2017), ACS Synth. Biol., 6, 1922-1930 .
[Suzuki 2020] Suzuki, T.; Akiyama, N.; Yoshida, A.; Tomita, T.; Lassak, K.; Haurat, M.F.; Okada, T.; Takahashi, K.; Albers, S.V.; Kuzuyama, T.; Nishiyama, M. Biochemical characterization of archaeal homocitrate synthase from Sulfolobus acidocaldarius (2020), FEBS Lett., 594, 126-134 .
[Hashimoto 2019] Hashimoto, S.; Wongdee, J.; Songwattana, P.; Greetatorn, T.; Goto, K.; Tittabutr, P.; Boonkerd, N.; Teaumroong, N.; Uchiumi, T. Homocitrate synthase genes of two wide-host-range Bradyrhizobium strains are differently required for symbiosis depending on host plants (2019), Microbes Environ., 34, 393-401 .